Organism: Mus musculus

Ligands in cell-cell communication lists:
L-Serine: listed by MEBOCOST; metabolite transporter; PMID 33269112

Receptor: Slc7a10
Protein name: Asc-type amino acid transporter 1